Target: GPX1
Organism: Homo sapiens
Identifier: P07203
Protein name: Glutathione peroxidase 1

Regulation collected from pathway and interaction resources:
ABL1 (Tyrosine-protein kinase ABL1) activates GPX1 [HPRD, HPRD-phos, Lit-BM-17, PhosphoPoint, PhosphoSite, SIGNOR, SPIKE, iPTMnet, phosphoELM; PMID 12893824, 20841568]
ABL2 (Tyrosine-protein kinase ABL2) activates GPX1 [HPRD, HPRD-phos, PhosphoNetworks, PhosphoPoint, PhosphoSite, SIGNOR, SPIKE, iPTMnet, phosphoELM; PMID 12893824, 20841568]
TP53 (Cellular tumor antigen p53) activates GPX1 [SPIKE, Wang; PMID 18431400]
AR (Androgen receptor) regulates transcription of GPX1 [HTRIdb; PMID 20610535]
TFAP2C (Transcription factor AP-2 gamma) induces transcription of GPX1 [ENCODE-proximal, ExTRI, TRRUST, DoRothEA confidence D; PMID 22964634]
TP53 (Cellular tumor antigen p53) induces transcription of GPX1 [DoRothEA-A, DoRothEA-reviews, HOCOMOCO, HTRI, HTRIdb, PAZAR, DoRothEA confidence A; PMID 16980608]
Phosphorylation at Tyr98 by ABL2 [HPRD, KEA, PhosphoNetworks, PhosphoSite, SIGNOR; PMID 12893824]; ABL1 [HPRD, KEA, PhosphoSite, SIGNOR; PMID 12893824]

Intercellular roles and location: intracellular, transmembrane